Reaction: nonadecanoate (MNXM1106852) [side 1] = nonadecanoate (MNXM1106852) [side 2]
Mass and charge balanced. Transport between compartments.
Compounds:
- nonadecanoate (MNXM1106852; chebi:78796), C19H37O2, charge -1, SMILES CCCCCCCCCCCCCCCCCCC(=O)[O-]

The same reaction in each source database:
- BiGG: Nonadecanoic Acid [model boundary] = Nonadecanoic Acid [extracellular]
- BiGG: Nonadecanoic Acid [cytosol] = Nonadecanoic Acid [extracellular]
- VMH: Nonadecanoic acid [extracellular] => Nonadecanoic acid [cytosol]
- VMH: Nonadecanoic acid [lysosome] => Nonadecanoic acid [cytosol]

Names: EX M02613; HMR 0278

Source identifiers: BiGG EX_M02613_e, BiGG HMR_0278, VMH HMR_0278, VMH HMR_9785
MetaNetX MNXR156626
